Reaction: H2O2 + 2,4-Dichlorophenol <-> 2 H2O + Oxidized donor (SABIO-RK)

Amycolatopsis sp.: peroxidase (EC 1.11.1.7), dyp2 (K7N5M8). Source: Identification and characterization of a multifunctional dye peroxidase from a lignin-reactive bacterium (PMID 23054399).
  - H2O2 + 2,4-Dichlorophenol => H2O + Oxidized donor; rate law Michaelis-Menten; recombinant; pH 4.5, 25 °C; concentration(H2O2) 0.0005 M, Km(2,4-Dichlorophenol) 0.0012 ± 0.0002 M, concentration(unknown compound) 8.4e-08 M, concentration(2,4-Dichlorophenol) 7.5e-06 to 0.006 M, kcat 68 ± 4 s^-1
Phanerochaete chrysosporium: lignin peroxidase (EC 1.11.1.14).
  - H2O2 + 2,4-Dichlorophenol => H2O + Oxidized donor; rate law Michaelis-Menten; pH 3.5; concentration(unknown compound) 5e-07 M, kcat 16 ± 2 s^-1, Km(2,4-Dichlorophenol) 0.00014 ± 4e-05 M, concentration(2,4-Dichlorophenol) 0 to 0.001 M, concentration(H2O2) 1e-06 M
Phanerochaete chrysosporium: lignin peroxidase (EC 1.11.1.14). Source: Mechanistic features of lignin peroxidase-catalyzed oxidation of substituted phenols and 1,2-dimethoxyarenes (PMID 12857756).
  - 2,4-Dichlorophenol + H2O2 => Oxidized donor + H2O; rate law Michaelis-Menten; pH 3.5; concentration(unknown compound) 5e-07 M, kcat 16 ± 2 s^-1, concentration(H2O2) 1e-06 M, Km(2,4-Dichlorophenol) 0.00014 ± 4e-05 M, concentration(2,4-Dichlorophenol) 0 to 0.001 M